EC 1.1.1.35: 3-hydroxyacyl-CoA dehydrogenase (BRENDA) (part 2 of 4)

Cofactors:
- the enzyme prefers NAD+. NADP(H) is utilized at a rate of less than 10% in comparison to activity with NAD(H); Cupriavidus necator [Volodina 2014]
- NAD+; Escherichia coli, Neurospora crassa, Sus scrofa, Clostridium kluyveri, Rattus norvegicus, Homo sapiens, Mycolicibacterium smegmatis, Bos taurus, Pseudomonas putida, Mus musculus, Metallosphaera sedula, Caenorhabditis elegans, Clostridium butyricum, Cupriavidus necator, Leptospira interrogans serovar Copenhageni [Pawar 1981, Thieringer 1991, Binstock 1981, Sumegi 1984, Hillmer 1974, El-Fakhri 1982, Barycki 1999, He 1999, He 1998a, He 1998b, Vredendaal 1996, Hartmann 1991, Birktoft 1987, Holden 1983, Holden 1981, Osumi 1980, Shimakata 1979, El-Fakhri 1979, Middleton 1978, Bradshaw 1975, Noyes 1974, Wininger 1974, Noyes 1973a, Noyes 1973b, Stern 1957]
- NAD+; further papers [Wakil 1954, Liu 2004, He 2006, Liu 2007a, Liu 2007b, Martens 2007, Schulz 2011, Hawkins 2014, Xu 2013, Kim 2014a, Kim 2014b, Volodina 2014, Segawa 2014, Heslegrave 2013, Xu 2014]
- NAD+ (dependent on); Sus scrofa, Homo sapiens [Yang 2005]
- NAD+ (mode of cofactor binding, overview. The NAD+-binding site is located at the G-x-G-x-x-G nucleotide-binding motif, comprising residues Gly8-Ala9-Gly10-Thr11-Met12-Gly13. The hydroxyl groups of a phosphate moiety are hydrogen-bonded with the main chain nitrogen atoms of Thr11 and Met12. The nicotinamide and the two ribose rings of NAD+ are stabilized through hydrogen bond interactions mediated by the conserved Asp31, Glu90, Lys95, Asn115, Ser117, and Asn141 residues. The adenine moiety of NAD+ is positioned at the hydrophobic pocket formed by hydrophobic residues such as Leu7, Ile32, Ala88, Ile89, Ile94, and Ile98. One exception is Arg30, which assists the binding of the adenine moiety of NAD+ through a hydrogen bond); Clostridium butyricum [Kim 2014d]
- NAD+ (no activity with NADP+); Metallosphaera sedula [Ramos-Vera 2011]
- NAD+ (no dehydration of beta-hydroxybutyryl-CoA to acetoacetyl-CoA with NADP+ as cofactor); Mycobacterium tuberculosis [Taylor 2010]
- NAD+ (specific for); Escherichia coli, Pseudomonas sp. [Teufel 2010]
- NAD+ (the NAD+ cofactor is bound to the N-terminal Rossmann fold, the NAD+-binding pocket is made up of 5 loops, enzyme binding structure analysis, overview); Cupriavidus necator [Kim 2014c]
- NADH; Rattus norvegicus, Caenorhabditis elegans, Clostridium butyricum, Cupriavidus necator, Homo sapiens, Clostridium acetobutylicum, Leptospira interrogans [Liu 2004, Xu 2013, Kim 2014a, Kim 2014b, Volodina 2014, Kim 2014c, Heslegrave 2013, Kim 2014d, Xu 2014, Takenoya 2018, Toma 2018, Segawa 2019]
- NADH (conversion of acetoacetyl-CoA to beta-hydroxybutyryl-CoA); Mycobacterium tuberculosis [Taylor 2010]
- NADP+; Rattus norvegicus, Mycolicibacterium smegmatis, Cupriavidus necator [Osumi 1980, Shimakata 1979, Volodina 2014]
- NADPH; Fusarium verticillioides, Cupriavidus necator [Yi 2005, Volodina 2014]
- NADPH (conversion of acetoacetyl-CoA to beta-hydroxybutyryl-CoA); Mycobacterium tuberculosis [Taylor 2010]

Metals and ions:
- Ca2+ (enhances activity at 1 mM or 10 mM); Mycobacterium tuberculosis [Taylor 2010]
- Mg2+ (enhances activity at 1 mM or 10 mM); Mycobacterium tuberculosis [Taylor 2010]

Activators (+):
- AMP-activated protein kinase; Mus musculus [Yang 2008]

Inhibitors (-):
- 5,5'-dithiobis(2-nitrobenzoic acid); Sus scrofa [Bradshaw 1975]
- acetyl-CoA (inhibits the enzyme by 50% at 0.1 mM, further increase of inhibitor concentration reduces the activity of FadB' drastically); Cupriavidus necator [Volodina 2014]
- Co2+ (1 mM, about 50% inhibition); Mycobacterium tuberculosis [Taylor 2010]
- CoA (inhibits the enzyme by 20% at 0.1 mM, further increase of inhibitor concentration reduces the activity of FadB' drastically); Cupriavidus necator [Volodina 2014]
- EDTA (about 35% inhibition at 1 mM, about 25% inhibition at 10 mM); Mycobacterium tuberculosis [Taylor 2010]
- iodoacetamide; Sus scrofa [Bradshaw 1975]
- iodoacetic acid; Sus scrofa [Bradshaw 1975]
- K+ (about 30% inhibition at 1 mM, about 20% inhibition at 10 mM); Mycobacterium tuberculosis [Taylor 2010]
- N-bromsuccinimide; Sus scrofa [Bradshaw 1975]
- N-ethylmaleimide; Sus scrofa [Bradshaw 1975]
- Ni2+ (1 mM, about 60% inhibition); Mycobacterium tuberculosis [Taylor 2010]
- p-chloromercuribenzoate; Sus scrofa [Bradshaw 1975]
- p-chloromercuriphenyl sulfonic acid (95% inhibition at 0.1 mM); Mycolicibacterium smegmatis [Shimakata 1979]
- propionyl-CoA; Cupriavidus necator [Volodina 2014]
- RNAi (suppressed KCR activity results in a reduction of cuticular wax load and affects very-long-chain fatty acid composition of sphingolipids, seed triacylglycerols, and root glycerolipids); Arabidopsis thaliana [Beaudoin 2009]
- Zn2+ (1 mM, about 60% inhibition); Mycobacterium tuberculosis [Taylor 2010]

KM:
- Michaelis-Menten kinetics; Cupriavidus necator [Kim 2014c]
- Michaelis-Menten kinetics of recombinant wild-type and mutant enzymes, detailed overview; Clostridium butyricum [Kim 2014d]
- kinetics of wild-type and mutant enzymes, overview; Rattus norvegicus [Liu 2007b]
- 0.000058 mM for (S)-3-hydroxybutyryl-CoA (isozyme SCHAD II, at pH 8.0); Homo sapiens [Filling 2008]
- 0.000058 mM for (S)-3-hydroxybutyryl-CoA (isozyme SCHAD II, at pH 9.3); Homo sapiens [Filling 2008]
- 0.00009 mM for NAD+ (isozyme SCHAD II, at pH 7.0); Homo sapiens [Filling 2008]
- 0.0009 mM for NADH (isozyme SCHAD II, at pH 9.3); Homo sapiens [Filling 2008]
- 0.00119 mM for NAD+ (isozyme SCHAD I, at pH 7.0); Homo sapiens [Filling 2008]
- 0.00261 mM for (S)-3-hydroxybutyryl-CoA (isozyme SCHAD I, at pH 8.0); Homo sapiens [Filling 2008]
- 0.003 mM for acetoacetyl-CoA; Sus scrofa [He 1998a]
- 0.003 mM for NADH; Sus scrofa [He 1998a]
- 0.00529 mM for (S)-3-hydroxybutyryl-CoA (isozyme SCHAD I, at pH 8.5); Homo sapiens [Filling 2008]
- 0.0054 mM for NADH; Rattus norvegicus [Osumi 1980]
- 0.0065 mM for 3-oxooctanoyl-CoA (enzyme Had, at pH 8.0 and 30°C); Cupriavidus necator [Segawa 2019]
- 0.0083 mM for 3-oxohexanoyl-CoA (enzyme PaaH1, at pH 8.0 and 30°C); Cupriavidus necator [Segawa 2019]
- 0.0094 mM for 3-acetoacyl-CoA (enzyme PaaH1, at pH 8.0 and 30°C); Cupriavidus necator [Segawa 2019]
- 0.0096 mM for 3-acetoacetyl-CoA (mutant enzyme H138A, at pH 7.5 and 37°C); Clostridium acetobutylicum [Takenoya 2018]
- 0.0125 mM for 3-oxooctanoyl-CoA (enzyme PaaH1, at pH 8.0 and 30°C); Cupriavidus necator [Segawa 2019]
- 0.0138 mM for acetoacetyl-CoA (pH 8.0); Homo sapiens [Barycki 1999]
- 0.016 mM for 3-oxohexanoyl-CoA (enzyme Had, at pH 8.0 and 30°C); Cupriavidus necator [Segawa 2019]
- 0.0163 mM for (S)-3-hydroxyoctanoyl-CoA (mitochondrial enzyme, oxidation of (S)-3-hydroxyoctanoyl-CoA); Rattus norvegicus [Osumi 1980]
- 0.0166 mM for acetoacetyl-CoA (isozyme SCHAD I, at pH 7.0); Homo sapiens [Filling 2008]
- 0.0168 mM for NADH (mutant enzyme H138A, at pH 7.5 and 37°C); Clostridium acetobutylicum [Takenoya 2018]
- 0.0169 mM for acetoacetyl-CoA; Rattus norvegicus [Osumi 1980]
- 0.0175 mM for 3-acetoacyl-CoA (enzyme Had, at pH 8.0 and 30°C); Cupriavidus necator [Segawa 2019]
- 0.01825 mM for acetoacetyl-CoA (pH 8.0, 30°C, recombinant enzyme); Cupriavidus necator [Kim 2014c]
- 0.0187 mM for acetoacetyl-CoA (pH 7.0); Homo sapiens [Barycki 1999]
- 0.02 mM for NADH (enzyme from brain); Homo sapiens [He 1998b]
- 0.0222 mM for acetoacetyl-CoA (isozyme SCHAD I, at pH 8.0); Homo sapiens [Filling 2008]
- 0.0227 mM for 3-acetoacetyl-CoA (wild type enzyme, at pH 7.5 and 37°C); Clostridium acetobutylicum [Takenoya 2018]
- 0.0257 mM for acetoacetyl-CoA (isozyme SCHAD II, at pH 7.0); Homo sapiens [Filling 2008]
- 0.0286 mM for (S)-3-hydroxyhexanoyl-CoA (mitochondrial enzyme, oxidation of (S)-3-hydroxyhexanoyl-CoA); Rattus norvegicus [Osumi 1980]
- 0.03 mM for acetoacetyl-CoA (pH 5.0, recombinant His-tagged mutant S137C); Rattus norvegicus [Liu 2004]
- 0.0314 mM for NADH (wild type enzyme, at pH 7.5 and 37°C); Clostridium acetobutylicum [Takenoya 2018]
- 0.0315 mM for acetoacetyl-CoA (isozyme SCHAD II, at pH 8.0); Homo sapiens [Filling 2008]
- 0.033 mM for NADH; Mycolicibacterium smegmatis [Shimakata 1979]
- 0.0338 mM for NADH (isozyme SCHAD I, at pH 8.5); Homo sapiens [Filling 2008]
- 0.034 mM for (3beta,5alpha,17beta)-androstane-3,17-diol (enzyme from brain); Homo sapiens [He 1999]
- 0.0345 mM for acetoacetyl-CoA (pH 5.0); Homo sapiens [Barycki 1999]
- 0.036 mM for acetoacetyl-CoA; Mycolicibacterium smegmatis [Shimakata 1979]
- 0.043 mM for 17beta-estradiol (enzyme from brain); Homo sapiens [He 1999]
- 0.044 mM for acetoacetyl-CoA (pH 5.0, recombinant His-tagged wild-type enzyme); Rattus norvegicus [Liu 2004]
- 0.045 mM for acetoacetyl-CoA (pH 6.0); Homo sapiens [Barycki 1999]
- 0.045 mM for androsterone (enzyme from brain); Homo sapiens [He 1999]
- 0.048 mM for acetoacetyl-CoA (pH 6.5, 30°C, recombinant enzyme); Cupriavidus necator [Volodina 2014]
- 0.05 mM for acetoacetyl-CoA (pH 6.5); Euglena gracilis [Winkler 2003]
- 0.05 mM for NAD+ (enzyme from brain, substrate 17beta-estradiol); Homo sapiens [He 1999]
- 0.0505 mM for (R)-3-hydroxyacyl-CoA (recombinant mutant Y209A, pH 7.0, 25°C); Caenorhabditis elegans [Xu 2014]
- 0.0585 mM for NAD+; Rattus norvegicus [Osumi 1980]
- 0.06 mM for (S)-3-hydroxybutanoyl-CoA (pH 8.0, 70°C); Metallosphaera sedula [Hawkins 2014]
- 0.06 mM for acetoacetyl-CoA; Sus scrofa [Bradshaw 1975, Noyes 1973a]
- 0.066 mM for acetoacetyl-CoA; Escherichia coli [Binstock 1981]
- 0.0699 mM for (S)-3-hydroxybutyryl-CoA (mitochondrial enzyme, oxidation of (S)-3-hydroxybutyryl-CoA); Rattus norvegicus [Osumi 1980]
- 0.0721 mM for (R)-3-hydroxyacyl-CoA (recombinant wild-type enzyme, pH 7.0, 25°C); Caenorhabditis elegans [Xu 2014]
- 0.076 mM for acetoacetyl-CoA (pH 6.5, 30°C, recombinant enzyme in presence of 0.1 mM acetyl-CoA); Cupriavidus necator [Volodina 2014]
- 0.08 mM for acetoacetyl-pantetheine; Sus scrofa [Hartmann 1991]
- 0.083 mM for NAD+; Mycolicibacterium smegmatis [Shimakata 1979]
- 0.0833 mM for (R)-3-hydroxyacyl-CoA (recombinant mutant R204A, pH 7.0, 25°C); Caenorhabditis elegans [Xu 2014]
- 0.088 mM for (S)-3-hydroxydecanoyl-CoA (mitochondrial enzyme, oxidation of (S)-3-hydroxydecanoyl-CoA); Rattus norvegicus [Osumi 1980]
- 0.089 mM for acetoacetyl-CoA (enzyme from brain); Homo sapiens [He 1998b]
- 0.1 mM for (S)-3-hydroxylauryl-CoA; Bos taurus [Wakil 1954]
- 0.1157 mM for (R)-3-hydroxyacyl-CoA (recombinant mutant R204A/Y209A, pH 7.0, 25°C); Caenorhabditis elegans [Xu 2014]
- 0.184 mM for acetoacetyl-CoA (pH 5.0, recombinant His-tagged mutant S137A); Rattus norvegicus [Liu 2004]
- 0.2 mM for (S)-3-hydroxybutanoyl-CoA (pH 8.0, 65°C); Metallosphaera sedula [Ramos-Vera 2011]
- 0.21 mM for NAD+ (enzyme from brain, substrate dihydroandrosterone); Homo sapiens [He 1999]
- 0.242 mM for NAD+ (enzyme from brain, substrate androsterone); Homo sapiens [He 1999]
- 0.25 mM for NAD+ (pH 8.0, 65°C); Metallosphaera sedula [Ramos-Vera 2011]
- 0.263 mM for acetoacetyl-CoA (pH 5.0, recombinant His-tagged mutant S137T); Rattus norvegicus [Liu 2004]
- 0.31 mM for (S)-3-hydroxybutyryl-CoA; Bos taurus [Wakil 1954]
- 0.34 mM for (S)-3-hydroxyhexanoyl-CoA; Bos taurus [Wakil 1954]
- 0.35 mM for (S)-3-hydroxyoctanoyl-CoA; Bos taurus [Wakil 1954]
- 0.4 mM for acetoacetyl-pantetheine; Sus scrofa [Bradshaw 1975, Noyes 1973a]
- 0.435 mM for NADPH; Rattus norvegicus [Osumi 1980]
- 0.56 mM for acetoacetyl-pantetheine; Rattus norvegicus [Osumi 1980]
- 1.19 mM for acetoacetyl-pantetheine; Mycolicibacterium smegmatis [Shimakata 1979]
- 1.4 mM for acetoacetyl-N-beta-alanylcysteamine; Sus scrofa [Hartmann 1991]
- 10 mM for acetoacetyl-N-acetylcysteamine; Sus scrofa [Hartmann 1991]
- 10 mM for acetoacetyl-Nacetylcysteamine; Sus scrofa [Bradshaw 1975, Noyes 1973a]
- 11 mM for NADP+; Rattus norvegicus [Osumi 1980]
- 29.5 mM for NAD+ (pH 9.5, 30°C); Mycobacterium tuberculosis [Taylor 2010]
- 43.5 mM for (S)-3-hydroxybutyryl-CoA (pH 9.5, 30°C); Mycobacterium tuberculosis [Taylor 2010]
- 44.4 mM for acetoacetyl-N-acetyl-cysteamine; Mycolicibacterium smegmatis [Shimakata 1979]
- 50 mM for NADH (pH 7.0, 30°C); Mycobacterium tuberculosis [Taylor 2010]
- 65.6 mM for 3-acetoacetyl-CoA (pH 7.0, 30°C); Mycobacterium tuberculosis [Taylor 2010]

kcat:
- 0.004 s-1 for NAD+ (pH 9.5, 30°C); Mycobacterium tuberculosis [Taylor 2010]
- 0.011 s-1 for 17beta-estradiol (enzyme from brain); Homo sapiens [He 1999]
- 0.011 s-1 for 3-acetoacetyl-CoA (pH 7.0, 30°C); Mycobacterium tuberculosis [Taylor 2010]
- 0.011 s-1 for androsterone (enzyme from brain); Homo sapiens [He 1999]
- 0.012 s-1 for (S)-3-hydroxybutyryl-CoA (pH 9.5, 30°C); Mycobacterium tuberculosis [Taylor 2010]
- 0.019 s-1 for acetoacetyl-CoA (pH 5.0, recombinant His-tagged mutant S137C); Rattus norvegicus [Liu 2004]
- 0.026 s-1 for acetoacetyl-CoA (pH 5.0, recombinant His-tagged mutant S137T); Rattus norvegicus [Liu 2004]
- 0.093 s-1 for (3beta,5alpha,17beta)-androstane-3,17-diol (enzyme from brain); Homo sapiens [He 1999]
- 0.12 s-1 for acetoacetyl-CoA (pH 5.0, recombinant His-tagged mutant S137A); Rattus norvegicus [Liu 2004]
- 0.189 s-1 for NADH (pH 7.0, 30°C); Mycobacterium tuberculosis [Taylor 2010]
- 10 s-1 for (R)-3-hydroxyacyl-CoA (recombinant mutant R204A/Y209A, pH 7.0, 25°C); Caenorhabditis elegans [Xu 2014]
- 102 s-1 for 3-ketooctanoyl-CoA; Sus scrofa [He 1998a]
- 104 s-1 for 3-acetoacyl-CoA (enzyme Had, at pH 8.0 and 30°C); Cupriavidus necator [Segawa 2019]
- 104.3 s-1 for 3-acetoacetyl-CoA (mutant enzyme H138A, at pH 7.5 and 37°C); Clostridium acetobutylicum [Takenoya 2018]
- 11 s-1 for 3-oxooctanoyl-CoA (enzyme Had, at pH 8.0 and 30°C); Cupriavidus necator [Segawa 2019]
- 113 s-1 for acetoacetyl-CoA (pH 8.0); Homo sapiens [Barycki 1999]
- 1287 s-1 for acetoacetyl-CoA (isozyme SCHAD I, at pH 7.0); Homo sapiens [Filling 2008]
- 13000 s-1 for 3-acetoacetyl-CoA (wild type enzyme, at pH 7.5 and 37°C); Clostridium acetobutylicum [Takenoya 2018]
- 1420 s-1 for (S)-3-hydroxybutyryl-CoA (isozyme SCHAD II, at pH 9.3); Homo sapiens [Filling 2008]
- 15 s-1 for (S)-3-hydroxybutanoyl-CoA (pH 8.0, 70°C); Metallosphaera sedula [Hawkins 2014]
- 155 s-1 for acetoacetyl-CoA (pH 5.0); Homo sapiens [Barycki 1999]
- 17 s-1 for (R)-3-hydroxyacyl-CoA (recombinant mutant Y209A, pH 7.0, 25°C); Caenorhabditis elegans [Xu 2014]
- 176.7 s-1 for NADH (isozyme SCHAD I, at pH 8.5); Homo sapiens [Filling 2008]
- 1817 s-1 for NAD+ (isozyme SCHAD I, at pH 7.0); Homo sapiens [Filling 2008]
- 2-8 s-1 for (R)-3-hydroxyacyl-CoA (recombinant mutant R204A, pH 7.0, 25°C); Caenorhabditis elegans [Xu 2014]
- 21.3 s-1 for acetoacetyl-CoA (isozyme SCHAD II, at pH 8.0); Homo sapiens [Filling 2008]
- 23.8 s-1 for acetoacetyl-CoA (isozyme SCHAD II, at pH 7.0); Homo sapiens [Filling 2008]
- 24 s-1 for 3-ketohexdecanoyl-CoA (enzyme from brain, pH 7.0); Homo sapiens [He 1998b]
- 246 s-1 for acetoacetyl-CoA (pH 6.0); Homo sapiens [Barycki 1999]
- 252 s-1 for acetoacetyl-CoA (pH 7.0); Homo sapiens [Barycki 1999]
- 28 s-1 for 3-ketooctanoyl-CoA (enzyme from brain, pH 7.0); Homo sapiens [He 1998b]
- 330 s-1 for acetoacetyl-CoA (pH 7.0); Sus scrofa [He 1998a]
- 37 s-1 for acetoacetyl-CoA (enzyme from brain, pH 7.0); Homo sapiens [He 1998b]
- 375 s-1 for (S)-3-hydroxybutyryl-CoA (isozyme SCHAD I, at pH 8.5); Homo sapiens [Filling 2008]
- 40 s-1 for 3-oxohexanoyl-CoA (enzyme Had, at pH 8.0 and 30°C); Cupriavidus necator [Segawa 2019]
- 43 s-1 for 3-oxohexanoyl-CoA (enzyme PaaH1, at pH 8.0 and 30°C); Cupriavidus necator [Segawa 2019]
- 45 s-1 for (R)-3-hydroxyacyl-CoA (recombinant wild-type enzyme, pH 7.0, 25°C); Caenorhabditis elegans [Xu 2014]
- 45 s-1 for 3-ketohexadecanoyl-CoA; Sus scrofa [He 1998a]
- 45500 s-1 for acetoacetyl-CoA (pH 8.0, 30°C, recombinant enzyme); Cupriavidus necator [Kim 2014c]
- 510 s-1 for NADH (isozyme SCHAD II, at pH 9.3); Homo sapiens [Filling 2008]
- 53 s-1 for 3-oxooctanoyl-CoA (enzyme PaaH1, at pH 8.0 and 30°C); Cupriavidus necator [Segawa 2019]
- 533.3 s-1 for (S)-3-hydroxybutyryl-CoA (isozyme SCHAD I, at pH 8.0); Homo sapiens [Filling 2008]
- 569 s-1 for acetoacetyl-CoA (pH 5.0, recombinant His-tagged wild-type enzyme); Rattus norvegicus [Liu 2004]
- 643.3 s-1 for (S)-3-hydroxybutyryl-CoA (isozyme SCHAD II, at pH 8.0); Homo sapiens [Filling 2008]
- 681.7 s-1 for acetoacetyl-CoA (isozyme SCHAD I, at pH 8.0); Homo sapiens [Filling 2008]
- 705 s-1 for NAD+ (isozyme SCHAD II, at pH 7.0); Homo sapiens [Filling 2008]
- 84 s-1 for 3-acetoacyl-CoA (enzyme PaaH1, at pH 8.0 and 30°C); Cupriavidus necator [Segawa 2019]
- 8500 s-1 for NADH (wild type enzyme, at pH 7.5 and 37°C); Clostridium acetobutylicum [Takenoya 2018]
- 93.8 s-1 for NADH (mutant enzyme H138A, at pH 7.5 and 37°C); Clostridium acetobutylicum [Takenoya 2018]

kcat/KM:
- 0.0056 mM-1 s-1 for NADH (mutant enzyme H138A, at pH 7.5 and 37°C); Clostridium acetobutylicum [Takenoya 2018]
- 0.011 mM-1 s-1 for 3-acetoacetyl-CoA (mutant enzyme H138A, at pH 7.5 and 37°C); Clostridium acetobutylicum [Takenoya 2018]
- 0.27 mM-1 s-1 for NADH (wild type enzyme, at pH 7.5 and 37°C); Clostridium acetobutylicum [Takenoya 2018]
- 0.63 mM-1 s-1 for 3-acetoacetyl-CoA (wild type enzyme, at pH 7.5 and 37°C); Clostridium acetobutylicum [Takenoya 2018]
- 1700 mM-1 s-1 for 3-oxooctanoyl-CoA (enzyme Had, at pH 8.0 and 30°C); Cupriavidus necator [Segawa 2019]
- 2500 mM-1 s-1 for 3-oxohexanoyl-CoA (enzyme Had, at pH 8.0 and 30°C); Cupriavidus necator [Segawa 2019]
- 260 mM-1 s-1 for (S)-3-hydroxybutanoyl-CoA (pH 8.0, 70°C); Metallosphaera sedula [Hawkins 2014]
- 300 mM-1 s-1 for (R)-3-hydroxyacyl-CoA (recombinant mutants R204A and Y209A, pH 7.0, 25°C); Caenorhabditis elegans [Xu 2014]
- 4200 mM-1 s-1 for 3-oxooctanoyl-CoA (enzyme PaaH1, at pH 8.0 and 30°C); Cupriavidus necator [Segawa 2019]
- 5200 mM-1 s-1 for 3-oxohexanoyl-CoA (enzyme PaaH1, at pH 8.0 and 30°C); Cupriavidus necator [Segawa 2019]
- 600 mM-1 s-1 for (R)-3-hydroxyacyl-CoA (recombinant wild-type enzyme, pH 7.0, 25°C); Caenorhabditis elegans [Xu 2014]
- 6000 mM-1 s-1 for 3-acetoacyl-CoA (enzyme Had, at pH 8.0 and 30°C); Cupriavidus necator [Segawa 2019]
- 8900 mM-1 s-1 for 3-acetoacyl-CoA (enzyme PaaH1, at pH 8.0 and 30°C); Cupriavidus necator [Segawa 2019]
- 90 mM-1 s-1 for (R)-3-hydroxyacyl-CoA (recombinant mutant R204A/Y209A, pH 7.0, 25°C); Caenorhabditis elegans [Xu 2014]

Specific activity:
- the N-terminal His-tag does notinfluence enzyme activity; Rattus norvegicus [Liu 2004]
- 0.002 µmol/min/mg (enzyme from brain, substrate 1-propanol); Homo sapiens [He 1999]
- 0.0121 µmol/min/mg (enzyme from brain, substrate androsterone); Homo sapiens [He 1999]
- 0.0156 µmol/min/mg (enzyme from brain, substrate 17beta-estradiol); Homo sapiens [He 1999]
- 0.033 µmol/min/mg (enzyme activity in brain mitochondria, substrate acetoacetyl-CoA); Rattus norvegicus [El-Fakhri 1982]
- 0.087 µmol/min/mg (enzyme from brain, substrate 5alpha-dihydrotestosterone); Homo sapiens [He 1999]
- 0.13 µmol/min/mg (enzyme from brain, substrate dihydroandrosterone); Homo sapiens [He 1999]
- 0.41 µmol/min/mg (enzyme activity in solubilized sediments of homogenized cells); Clostridium kluyveri [Hillmer 1974]
- 0.48 µmol/min/mg (enzyme activity in inner membrane of liver mitochondria, substrate acetoacetyl-CoA); Rattus norvegicus [El-Fakhri 1982]
- 0.5 µmol/min/mg (85°C, pH 7.0, highly enriched enzyme); Ferroglobus placidus [Schmid 2015]
- 0.75 µmol/min/mg (72% activivty is bound to the matrix surface of the inner mitochondria membrane, binding is inhibited by increasing ionic strength and pH); Sus scrofa [Sumegi 1984]
- 0.78 µmol/min/mg (enzyme activity in kidney mitochondria, substrate acetoacetyl-CoA); Rattus norvegicus [El-Fakhri 1982]
- 1.5 µmol/min/mg (enzyme activity in heart mitochondria, substrate acetoacetyl-CoA); Rattus norvegicus [El-Fakhri 1982]
- 1.5 µmol/min/mg (purified recombinant enzyme, pH 6.5, 30°C, substrate (S)-3-hydroxybutanoyl-CoA with NADP+); Cupriavidus necator [Volodina 2014]
- 1.67 µmol/min/mg (enzyme activity in liver mitochondria, substrate acetoacetyl-CoA); Rattus norvegicus [El-Fakhri 1982]
- 12.6 µmol/min/mg (peroxisomal enzyme); Rattus norvegicus [Osumi 1980]
- 1200 µmol/min/mg (His-tagged recombinant enzyme); Homo sapiens [Barycki 1999]
- 16.5 µmol/min/mg (purified recombinant enzyme, pH 6.5, 30°C, substrate (S)-3-hydroxybutanoyl-CoA with NAD+); Cupriavidus necator [Volodina 2014]
- 17.35 µmol/min/mg (enzyme from brain); Homo sapiens [He 1998b]
- 176 µmol/min/mg; Sus scrofa [Noyes 1973a]
- 2.3 µmol/min/mg (enzyme activity in liver mitoplasts, substrate acetoacetyl-CoA); Rattus norvegicus [El-Fakhri 1982]
- 2.77 µmol/min/mg (trans-3-decenoyl-CoA as a substrate); Rattus norvegicus [Hiltunen 1991]
- 20 µmol/min/mg; Escherichia coli [Pawar 1981, Binstock 1981]
- 220 µmol/min/mg; Sus scrofa [Bradshaw 1975]
- 23.4 µmol/min/mg (L-3-hydroxyacyl-CoA dehydrogenase activity of the trifunctional beta-oxidation protein); Neurospora crassa [Thieringer 1991]
- 3-8 µmol/min/mg (pH 8.0, 65°C, native enzyme, autotrophically- or heterotrophically-grown cell); Metallosphaera sedula [Ramos-Vera 2011]
- 3.4 µmol/min/mg (enzyme activity in matrix of liver mitochondria, substrate acetoacetyl-CoA); Rattus norvegicus [El-Fakhri 1982]
- 4.17 µmol/min/mg ((S)-3-hydroxydecanoyl-CoA as substrate, activity of L-specific 3-hydroxyacyl-CoA dehydrogenase in perMFE-I); Rattus norvegicus [Qin 1997]
- 4.22 µmol/min/mg ((S)-3-hydroxybutyryl-CoA as substrate, activity of L-specific 3-hydroxyacyl-CoA dehydrogenase in perMFE-I); Rattus norvegicus [Qin 1997]
- 40 µmol/min/mg (purified enzyme); Euglena gracilis [Winkler 2003]
- 41.2 µmol/min/mg; Mycolicibacterium smegmatis [Shimakata 1979]
- 452 µmol/min/mg (purified recombinant His-tagged wild-type enzyme); Rattus norvegicus [Liu 2004]
- 511 µmol/min/mg (recombinant enzyme); Sus scrofa [He 1998a]
- 565 µmol/min/mg (mitochondrial enzyme); Rattus norvegicus [Osumi 1980]
- 6 µmol/min/mg; Bos taurus [Wakil 1954]

References:
[Pawar 1981] Pawar, S.; Schulz, H. The structure of the multienzyme complex of fatty acid oxidation from Escherichia coli (1981), J. Biol. Chem., 256, 3894-3899.
[Thieringer 1991] Thieringer, R.; Kunau, W.H. The beta-oxidation system in catalase-free microbodies of the filamentous fungus Neurospora crassa. Purification of a multifunctional protein possessing 2-enoyl-CoA hydratase, L-3-hydroxyacyl-CoA dehydrogenase, and 3-hydroxyacyl-CoA epimerase activities (1991), J. Biol. Chem., 266, 13110-13117.
[Binstock 1981] Binstock, J.F.; Schulz, H. Fatty acid oxidation complex from Escherichia coli (1981), Methods Enzymol., 71, 403-411.
[Sumegi 1984] Sumegi, B.; Srere, P.A. Binding of the enzymes of fatty acid beta-oxidation and some related enzymes to pig heart inner mitochondrial membrane (1984), J. Biol. Chem., 259, 8748-8752.
[Qin 1997] Qin, Y.M.; Poutanen, M.H.; Helander, H.M.; Kvist, A.P.; Siivari, K.M.; Schmitz, W.; Conzelmann, E.; Hellman, U.; Hiltunen, J.K. Peroxisomal multifunctional enzyme of beta-oxidation metabolizing D-3-hydroxyacyl-CoA esters in rat liver: molecular cloning, expression and characterization (1997), Biochem. J., 321, 21-28.
[Hillmer 1974] Hillmer, P.; Gottschalk, G. Solubilization and partial characterization of particulate dehydrogenases from Clostridium kluyveri (1974), Biochim. Biophys. Acta, 334, 12-23.
[El-Fakhri 1982] El-Fakhri, M.; Middleton, B. The existence of an inner-membrane-bound, long acyl-chain-specific 3-hydroxyacyl-CoA dehydrogenase in mammalian mitochondria (1982), Biochim. Biophys. Acta, 713, 270-279.
[Barycki 1999] Barycki, J.J.; O'Brian, L.K.; Bratt, J.M.; Zhang, R.; Sanishvili, R.; Strauss, A.W.; Banaszak, L.J. Biochemical characterization and crystal structure determination of human heart short chain L-3-hydroxyacyl-CoA dehydrogenase provide insights into catalytic mechanism (1999), Biochemistry, 38, 5786-5789.
[He 1999] He, X.Y.; Merz, G.; Mehta, P.; Schulz, H.; Yang, S.Y. Human brain short chain L-3-hydroxyacyl Coenzyme A dehydrogenase is a singl-domain multifunctional enzyme (1999), J. Biol. Chem., 274, 15014-15019.
[He 1998a] He, X.Y.; Yang, S.Y. Molecular cloning, expression in Escherichia coli, and characterization of a novel L-3-hydroxyacyl coenzyme A dehydrogenase from pig liver (1998), Biochim. Biophys. Acta, 1392, 119-126.
[He 1998b] He, X.Y.; Schulz, H.; Yang, S.Y. a human brain L-3-hydroxyacyl-coenzyme a dehydrogenase is identical to an amyloid beta-peptide-binding protein involved in Alzheimer's disease (1998), J. Biol. Chem., 273, 10741-10746.
[Vredendaal 1996] Vredendaal, P.J.C.M.; van den Berg, I.E.T.; Malingre, H.E.M.; Stroobants, A.K.; Olde Weghuis, D.E.M.; Berger, R. Human short-chain L-3-hydroxyacyl-CoA dehydrogenase: cloning and characterization of the coding sequence (1996), Biochem. Biophys. Res. Commun., 223, 718-723.
[Hartmann 1991] Hartmann, D.; Philipp, R.; Schmadel, K.; Birktoft, J.J.; Banaszak, L.J.; Trommer, W.E. Spatial arrangement of coenzyme and substrates bound to L-3-hydroxyacyl-CoA dehydrogenase as studied by spin-labeled analogues of NAD+ and CoA (1991), Biochemistry, 30, 2782-2790.
[Birktoft 1987] Birktoft, J.J.; Holden, H.M.; Hamlin, R.; Xuong, N.H.; Banaszak, L.J. Structure of L-3-hydroxyacyl-coenzyme A dehydrogenase: preliminary chain tracing at 2.8 A resolution (1987), Proc. Natl. Acad. Sci. USA, 84, 8262-8266.
[Holden 1983] Holden, H.M.; Banaszak, L.J. L-3-hydroxyacyl coenzyme a dehydrogenase (1983), J. Biol. Chem., 258, 2383-2389.
[Holden 1981] Holden, H.M.; Banaszak, L.J.; Frieden, C.; McLoughlin, D.J. Differences in the binding of coenzyme to L-3-hydroxyacyl-Coenzyme A dehydrogenase in the crystalline state and in solution (1981), FEBS Lett., 132, 15-18.
[Osumi 1980] Osumi, T.; Hashimoto, T. Purification and properties of mitochondrial and peroxisomal 3-hydroxyacyl-CoA dehydrogenase from rat liver (1980), Arch. Biochem. Biophys., 203, 372-383.
[Shimakata 1979] Shimakata, T.; Fujita, Y.; Kusaka, T. Purification and characterization of 3-hydroxyacyl-CoA dehydrogenase of Mycobacterium smegmatis (1979), J. Biochem., 86, 1191-1198.
[El-Fakhri 1979] El-Fakhri, M.; Middleton, B. The existence of two different L-3-hydroxyacyl-coenzymeA dehydrogenases in rat tissues (1979), Biochem. Soc. Trans., 7, 392-393.
[Middleton 1978] Middleton, B. 3-Oxoacyl-coenzyme A thiolases and L-3-hydroxyacyl-coenzyme A dehydrogenases (1978), Biochem. Soc. Trans., 6, 80-83.
[Bradshaw 1975] Bradshaw, R.A.; Noyes, B.E. L-3-hydroxylacyl coenzyme A dehydrogenase from pig heart muscle (1975), Methods Enzymol., 35, 122-128.
[Noyes 1974] Noyes, B.E.; Glatthaar, B.E.; Garavelli, J.S.; Bradshaw, R.A. Structural and functional similarities between mitochondrial malate dehydrogenase and L-3-hydroxyacyl CoA dehydrogenase (1974), Proc. Natl. Acad. Sci. USA, 71, 1334-1338.
[Wininger 1974] Wininger, M.; Noyes, B.E.; Bradshaw, R.A.; Banaszak, L.J. L-3-Hydroxacyl coenzyme A dehydrogenase: crystallographic properties of the pig heart enzyme (1974), J. Mol. Biol., 90, 409-413.
[Noyes 1973a] Noyes, B.E.; Bradshaw, R.A. L-3-Hydroxyacyl coenzyme A dehydrogenase from pig heart muscle (1973), J. Biol. Chem., 248, 3052-3059.
[Noyes 1973b] Noyes, B.E.; Bradshaw, R.A. L-3-Hydroxyacyl coenzyme A dehydrogenase from pig heart muscle. II. Subunit structure (1973), J. Biol. Chem., 248, 3060-3066.
[Stern 1957] Stern, J.R. Crystalline beta-hydroxybutyryl dehydrogenase from pig heart (1957), Biochim. Biophys. Acta, 26, 448-449.
[Wakil 1954] Wakil, S.J.; Green, D.E.; Mil, S.; Mahler, H.R. Studies on the fatty acid oxidizing system of animal tissues. IV. beta-hydroxyacyl coenzyme A dehydrogenase (1954), J. Biol. Chem., 207, 631-638.
[Winkler 2003] Winkler, U.; Saftel, W.; Stabenau, H. A new type of a multifunctional beta-oxidation enzyme in Euglena (2003), Plant Physiol., 131, 753-762.
[Liu 2004] Liu, X.; Chu, X.; Yu, W.; Li, P.; Li, D. Expression and purification of His-tagged rat mitochondrial short-chain 3-hydroxyacyl-CoA dehydrogenase wild-type and Ser137 mutant proteins (2004), Protein Expr. Purif., 37, 344-351.
[He 2006] He, X.; Yang, S. Roles of type 10 17beta-hydroxysteroid dehydrogenase in intracrinology and metabolism of isoleucine and fatty acids (2006), Endocr. Metab. Immune Disord. Drug Targets, 6, 95-102.
[Yang 2005] Yang, S.Y.; He, X.Y.; Schulz, H. 3-Hydroxyacyl-CoA dehydrogenase and short chain 3-hydroxyacyl-CoA dehydrogenase in human health and disease (2005), FEBS J., 272, 4874-4883.
[Yi 2005] Yi, H.; Bojja, R.S.; Fu, J.; Du, L. Direct evidence for the function of FUM13 in 3-ketoreduction of mycotoxin fumonisins in Fusarium verticillioides (2005), J. Agric. Food Chem., 53, 5456-5460.
[Liu 2007a] Liu, W.; Chen, G.Q. Production and characterization of medium-chain-length polyhydroxyalkanoate with high 3-hydroxytetradecanoate monomer content by fadB and fadA knockout mutant of Pseudomonas putida KT2442 (2007), Appl. Microbiol. Biotechnol., 76, 1153-1159.
[Filling 2008] Filling, C.; Keller, B.; Hirschberg, D.; Marschall, H.U.; Joernvall, H.; Bennett, M.J.; Oppermann, U. Role of short-chain hydroxyacyl CoA dehydrogenases in SCHAD deficiency (2008), Biochem. Biophys. Res. Commun., 368, 6-11.
[Liu 2007b] Liu, X.; Deng, G.; Chu, X.; Li, N.; Wu, L.; Li, D. Formation of an enolate intermediate is required for the reaction catalyzed by 3-hydroxyacyl-CoA dehydrogenase (2007), Bioorg. Med. Chem. Lett., 17, 3187-3190.
[Martens 2007] Martens, G.A.; Vervoort, A.; Van de Casteele, M.; Stange, G.; Hellemans, K.; Van Thi, H.V.; Schuit, F.; Pipeleers, D. Specificity in beta cell expression of L-3-hydroxyacyl-CoA dehydrogenase, short chain, and potential role in down-regulating insulin release (2007), J. Biol. Chem., 282, 21134-21144.
[Hiltunen 1991] Hiltunen, J.K. Peroxisomes and beta-oxidation of long-chain unsaturated carboxylic acids (1991), Scand. J. Clin. Lab. Invest. Suppl., 204, 33-46.
[Yang 2008] Yang, S.; He, X. Re: Hadh2 and 3-hydroxyacyl-CoA dehydrogenase (2008), Am. J. Physiol. Endocrinol. Metab., 295, E987-E987.
[Beaudoin 2009] Beaudoin, F.; Wu, X.; Li, F.; Haslam, R.P.; Markham, J.E.; Zheng, H.; Napier, J.A.; Kunst, L. Functional characterization of the Arabidopsis beta-ketoacyl-coenzyme A reductase candidates of the fatty acid elongase (2009), Plant Physiol., 150, 1174-1191.
[Taylor 2010] Taylor, R.C.; Brown, A.K.; Singh, A.; Bhatt, A.; Besra, G.S. Characterization of a beta-hydroxybutyryl-CoA dehydrogenase from Mycobacterium tuberculosis (2010), Microbiology, 156, 1975-1982.
[Teufel 2010] Teufel, R.; Mascaraque, V.; Ismail, W.; Voss, M.; Perera, J.; Eisenreich, W.; Haehnel, W.; Fuchs, G. Bacterial phenylalanine and phenylacetate catabolic pathway revealed (2010), Proc. Natl. Acad. Sci. USA, 107, 14390-14395.
[Schulz 2011] Schulz, N.; Himmelbauer, H.; Rath, M.; van Weeghel, M.; Houten, S.; Kulik, W.; Suhre, K.; Scherneck, S.; Vogel, H.; Kluge, R.; Wiedmer, P.; Joost, H.G.; Schuermann, A. Role of medium- and short-chain L-3-hydroxyacyl-CoA dehydrogenase in the regulation of body weight and thermogenesis (2011), Endocrinology, 152, 4641-4651.
[Hawkins 2014] Hawkins, A.B.; Adams, M.W.; Kelly, R.M. Conversion of 4-hydroxybutyrate to acetyl coenzyme A and its anapleurosis in the Metallosphaera sedula 3-hydroxypropionate/4-hydroxybutyrate carbon fixation pathway (2014), Appl. Environ. Microbiol., 80, 2536-2545.
[Ramos-Vera 2011] Ramos-Vera, W.H.; Weiss, M.; Strittmatter, E.; Kockelkorn, D.; Fuchs, G. Identification of missing genes and enzymes for autotrophic carbon fixation in crenarchaeota (2011), J. Bacteriol., 193, 1201-1211.
[Schmid 2015] Schmid, G.; Rene, S.B.; Boll, M. Enzymes of the benzoyl-coenzyme A degradation pathway in the hyperthermophilic archaeon Ferroglobus placidus (2015), Environ. Microbiol., 17, 3289-3300.
[Xu 2013] Xu, Y.; Sun, F. Purification, crystallization and preliminary crystallographic analysis of 3-hydroxyacyl-CoA dehydrogenase from Caenorhabditis elegans (2013), Acta Crystallogr. Sect. F, 69, 515-519.
[Kim 2014a] Kim, E.; Kim, K. Cloning, expression, purification, crystallization and X-ray crystallographic analysis of (S)-3-hydroxybutyryl-CoA dehydrogenase from Clostridium butyricum (2014), Acta Crystallogr. Sect. F, 70, 485-488.
[Kim 2014b] Kim, J.; Kim, K. Cloning, expression, purification, crystallization and X-ray crystallographic analysis of the (S)-3-hydroxybutyryl-CoA dehydrogenase PaaH1 from Ralstonia eutropha H16 (2014), Acta Crystallogr. Sect. F, 70, 955-958.
[Volodina 2014] Volodina, E.; Steinbuechel, A. (S)-3-hydroxyacyl-CoA dehydrogenase/enoyl-CoA hydratase (FadB) from fatty acid degradation operon of Ralstonia eutropha H16 (2014), AMB Express, 4, 69.
[Kim 2014c] Kim, J.; Chang, J.H.; Kim, K.J. Crystal structure and biochemical properties of the (S)-3-hydroxybutyryl-CoA dehydrogenase PaaH1 from Ralstonia eutropha (2014), Biochem. Biophys. Res. Commun., 448, 163-168.
[Segawa 2014] Segawa, T.; Nomura, K.H.; Villanueva, S.Y.; Saito, M.; Nomura, K.; Gloriani, N.G.; Yoshida, S. Identification of leptospiral 3-hydroxyacyl-CoA dehydrogenase released in the urine of infected hamsters (2014), BMC Microbiol., 14, 132.
[Heslegrave 2013] Heslegrave, A.; Hussain, K. Novel insights into fatty acid oxidation, amino acid metabolism, and insulin secretion from studying patients with loss of function mutations in 3-hydroxyacyl-CoA dehydrogenase (2013), J. Clin. Endocrinol. Metab., 98, 496-501.
[Kim 2014d] Kim, E.J.; Kim, J.; Ahn, J.W.; Kim, Y.J.; Chang, J.H.; Kim, K.J. Crystal structure of (S)-3-hydroxybutyryl-CoA dehydrogenase from Clostridium butyricum and its mutations that enhance reaction kinetics (2014), J. Microbiol. Biotechnol., 24, 1636-1643.
[Xu 2014] Xu, Y.; Li, H.; Jin, Y.H.; Fan, J.; Sun, F. Dimerization interface of 3-hydroxyacyl-CoA dehydrogenase tunes the formation of its catalytic intermediate (2014), PLoS ONE, 9, e95965.
[Takenoya 2018] Takenoya, M.; Taguchi, S.; Yajima, S. Crystal structure and kinetic analyses of a hexameric form of (S)-3-hydroxybutyryl-CoA dehydrogenase from Clostridium acetobutylicum (2018), Acta Crystallogr. Sect. F, 74, 733-740 .
[Toma 2018] Toma, C.; Koizumi, N.; Kakita, T.; Yamaguchi, T.; Hermawan, I.; Higa, N.; Yamashiro, T. Leptospiral 3-hydroxyacyl-CoA dehydrogenase as an early urinary biomarker of leptospirosis (2018), Heliyon, 4, e00616 .
[Segawa 2019] Segawa, M.; Wen, C.; Orita, I.; Nakamura, S.; Fukui, T. Two NADH-dependent (S)-3-hydroxyacyl-CoA dehydrogenases from polyhydroxyalkanoate-producing Ralstonia eutropha (2019), J. Biosci. Bioeng., 127, 294-300 .